OptFlux repository model iAI549: Cofactor and Prostehtic Group Biosynthesis
Organism: an organism that the file does not name
98 reactions and 78 genes.

- Chorismate + L Glutamine → 4 amino 4 deoxychorismate + L Glutamate in the cytosol. 4 amino 4 deoxychorismate synthase (EC 2.6.1.85), encoded by 373.
- 4 amino 4 deoxychorismate → 4 Aminobenzoate + H + Pyruvate in the cytosol. 4 aminobenzoate synthase (EC 4.1.3.38), encoded by 373.
- 2 Amino 4 hydroxy 6 hydroxymethyl 7 8 dihydropteridine + 4 Aminobenzoate → Dihydropteroate + H2O in the cytosol. dihydropteroate synthase (EC 2.5.1.15), encoded by 401.
- ATP + Dihydropteroate + L Glutamate → ADP + 7 8 Dihydrofolate + H + Phosphate in the cytosol. dihydrofolate synthase (EC 6.3.2.12), encoded by 7.
- 7 8 Dihydrofolate + NADP+ ⇌ Folate + Nicotinamide adenine dinucleotide phosphate reduced in the cytosol. dihydrofolate reductase (EC 1.5.1.3), encoded by 214.
- Folate + H + 2 Nicotinamide adenine dinucleotide phosphate reduced ⇌ 2 NADP+ + 5 6 7 8 Tetrahydrofolate in the cytosol. dihydrofolate reductase (EC 1.5.1.3), encoded by 214.
- 7 8 Dihydrofolate + H + Nicotinamide adenine dinucleotide phosphate reduced ⇌ NADP+ + 5 6 7 8 Tetrahydrofolate in the cytosol. dihydrofolate reductase (EC 1.5.1.3), encoded by 214.
- 2 Amino 4 hydroxy 6 hydroxymethyl 7 8 dihydropteridine diphosphate + 4 Aminobenzoate → Dihydropteroate + Diphosphate in the cytosol. dihydropteroate synthase (EC 2.5.1.15), encoded by 401.
- Glyceraldehyde 3 phosphate + H + Pyruvate → CO2 + 1 deoxy D xylulose 5 phosphate in the cytosol. 1 deoxy D xylulose 5 phosphate synthase (EC 2.2.1.7), encoded by 195.
- 1 deoxy D xylulose 5 phosphate + H + Nicotinamide adenine dinucleotide phosphate reduced ⇌ 2 C methyl D erythritol 4 phosphate + NADP+ in the cytosol. 1 deoxy D xylulose 5 phosphate reductoisomerase, encoded by 58.
- 2 C methyl D erythritol 4 phosphate + CTP + H → 4 cytidine 5 diphospho 2 C methyl D erythritol + Diphosphate in the cytosol. 2 C methyl D erythritol 4 phosphate cytidylyltransferase (EC 2.7.7.60), encoded by 16.
- 4 cytidine 5 diphospho 2 C methyl D erythritol + ATP → 2 phospho 4 cytidine 5 diphospho 2 C methyl D erythritol + ADP + H in the cytosol. 4 cytidine 5 diphospho 2 C methyl D erythritol kinase (EC 2.7.1.148), encoded by 74.
- 2 phospho 4 cytidine 5 diphospho 2 C methyl D erythritol → 2 C methyl D erythritol 2 4 cyclodiphosphate + CMP in the cytosol. 2 C methyl D erythritol 2 4 cyclodiphosphate synthase (EC 4.6.1.12), encoded by 17.
- 2 C methyl D erythritol 2 4 cyclodiphosphate + Nicotinamide adenine dinucleotide reduced → 1 hydroxy 2 methyl 2 E butenyl 4 diphosphate + H2O + NAD+ in the cytosol. 2C methyl D erythritol 2 4 cyclodiphosphate dehydratase, encoded by 57.
- H + 1 hydroxy 2 methyl 2 E butenyl 4 diphosphate + Nicotinamide adenine dinucleotide reduced → Dimethylallyl diphosphate + H2O + NAD+ in the cytosol. 1 hydroxy 2 methyl 2 E butenyl 4 diphosphate reductase dmpp (EC 1.17.1.2), encoded by 353.
- H + 1 hydroxy 2 methyl 2 E butenyl 4 diphosphate + Nicotinamide adenine dinucleotide reduced → H2O + Isopentenyl diphosphate + NAD+ in the cytosol. 1 hydroxy 2 methyl 2 E butenyl 4 diphosphate reductase ipdp (EC 1.17.1.2), encoded by 353.
- all trans Decaprenyl diphosphate + Isopentenyl diphosphate → Diphosphate + Undecaprenyl diphosphate in the cytosol. undecaprenyl diphosphate synthase (EC 2.5.1.31), encoded by 60.
- 1 deoxy D xylulose 5 phosphate + NAD+ + O Phospho 4 hydroxy L threonine → CO2 + H + 2 H2O + Nicotinamide adenine dinucleotide reduced + Pyridoxine 5 phosphate + Phosphate in the cytosol. Pyridoxine 5 phosphate synthase, encoded by 64.
- O2 + Pyridoxine 5 phosphate ⇌ H + Hydrogen peroxide + Pyridoxal 5 phosphate in the cytosol. pyridoxine 5 phosphate oxidase (EC 1.4.3.5), encoded by 418.
- D Alanine + Pyridoxal 5 phosphate → Pyridoxamine 5 phosphate + Pyruvate in the cytosol. D alanine transaminase, encoded by 87.
- H2O + O2 + Pyridoxamine 5 phosphate → Hydrogen peroxide + Ammonium + Pyridoxal 5 phosphate in the cytosol. pyridoxamine phosphate oxidase (EC 1.4.3.5), encoded by 418.
- L Alanine + Pyridoxal 5 phosphate → Pyridoxamine 5 phosphate + Pyruvate in the cytosol. alanine transaminase, encoded by 87.
- ATP + L Cysteine + 1 deoxy D xylulose 5 phosphate + L Tyrosine → 4 Hydroxy benzyl alcohol + 4 Methyl 5 2 phosphoethyl thiazole + L Alanine + AMP + CO2 + H + H2O + Diphosphate in the cytosol. thiazole phosphate synthesis, encoded by 417.
- 2 Methyl 4 amino 5 hydroxymethylpyrimidine diphosphate + 4 Methyl 5 2 phosphoethyl thiazole + H → Diphosphate + Thiamin monophosphate in the cytosol. thiamine phosphate diphosphorylase (EC 2.5.1.3), encoded by 203.
- ATP + Thiamin monophosphate ⇌ ADP + Thiamine diphosphate in the cytosol. thiamine phosphate kinase (EC 2.7.4.16), encoded by 69.
- 5 amino 1 5 phospho D ribosyl imidazole + H2O → 4 Amino 5 hydroxymethyl 2 methylpyrimidine + Glycolaldehyde + 0.5 O2 + Phosphate in the cytosol. 4 amino 5 hydroxymethyl 2 methylpyrimidine synthetase, encoded by 201.
- 4 Amino 5 hydroxymethyl 2 methylpyrimidine + ATP → 4 Amino 2 methyl 5 phosphomethylpyrimidine + ADP + H in the cytosol. hydroxymethylpyrimidine kinase ATP (EC 2.7.1.49), encoded by 203.
- 4 Amino 2 methyl 5 phosphomethylpyrimidine + ATP → 2 Methyl 4 amino 5 hydroxymethylpyrimidine diphosphate + ADP in the cytosol. phosphomethylpyrimidine kinase (EC 2.7.4.7), encoded by 421.
- 4 Amino 5 hydroxymethyl 2 methylpyrimidine + CTP → 4 Amino 2 methyl 5 phosphomethylpyrimidine + CDP + H in the cytosol. hydroxymethylpyrimidine kinase CTP (EC 2.7.1.49), encoded by 203.
- 4 Amino 5 hydroxymethyl 2 methylpyrimidine + UTP → 4 Amino 2 methyl 5 phosphomethylpyrimidine + H + UDP in the cytosol. hydroxymethylpyrimidine kinase UTP (EC 2.7.1.49), encoded by 203.
- 4 Amino 5 hydroxymethyl 2 methylpyrimidine + GTP → 4 Amino 2 methyl 5 phosphomethylpyrimidine + GDP + H in the cytosol. hydroxymethylpyrimidine kinase GTP (EC 2.7.1.49), encoded by 203.
- CoA + Glycolaldehyde → Acetyl CoA + H2O in the cytosol. Lumped reaction for degradation of glycoaldehyde, no gene assigned.
- 8 Amino 7 oxononanoate + S Adenosyl L methionine ⇌ S Adenosyl 4 methylthio 2 oxobutanoate + 7 8 Diaminononanoate in the cytosol. adenosylmethionine 8 amino 7 oxononanoate transaminase (EC 2.6.1.62), encoded by 333.
- 5 amino 1 5 phospho D ribosyl imidazole + H2O → 4 Amino 2 methyl 5 phosphomethylpyrimidine + 2 Formate + 4 H in the cytosol. 4 amino 2 methyl 5 phosphomethylpyrimidine synthetase, encoded by 201.
- L Aspartate + H → beta Alanine + CO2 in the cytosol. aspartate 1 decarboxylase (EC 4.1.1.11), encoded by 210.
- beta Alanine + ATP + R Pantoate → AMP + H + R Pantothenate + Diphosphate in the cytosol. pantothenate synthase (EC 6.3.2.1), encoded by 212.
- ATP + R Pantothenate → D 4 Phosphopantothenate + ADP + H in the cytosol. pantothenate kinase (EC 2.7.1.33), encoded by 83.
- D 4 Phosphopantothenate + CTP + L Cysteine → N R 4 Phosphopantothenoyl L cysteine + CDP + H + Phosphate in the cytosol. phosphopantothenate cysteine ligase (EC 6.3.2.5), encoded by 84.
- N R 4 Phosphopantothenoyl L cysteine + H → CO2 + Pantetheine 4 phosphate in the cytosol. phosphopantothenoylcysteine decarboxylase (EC 4.1.1.36), encoded by 84.
- ATP + H + Pantetheine 4 phosphate ⇌ Dephospho CoA + Diphosphate in the cytosol. pantetheine phosphate adenylyltransferase (EC 2.7.7.3), encoded by 43.
- ATP + Dephospho CoA → ADP + CoA + H in the cytosol. dephospho CoA kinase (EC 2.7.1.24), encoded by 345.
- L Aspartate + NAD+ → 2 H + Iminoaspartate + Nicotinamide adenine dinucleotide reduced in the cytosol. L aspartate oxidase (EC 1.4.3.16, 1.4.3.2), encoded by 420.
- Dihydroxyacetone phosphate + Iminoaspartate → 2 H2O + Phosphate + Quinolinate in the cytosol. quinolinate synthase (EC 2.5.1.72), encoded by 399.
- 2 H + 5 Phospho alpha D ribose 1 diphosphate + Quinolinate → CO2 + Nicotinate D ribonucleotide + Diphosphate in the cytosol. nicotinate nucleotide diphosphorylase carboxylating (EC 2.4.2.19), encoded by 360.
- ATP + H + Nicotinate D ribonucleotide ⇌ Deamino NAD + Diphosphate in the cytosol. nicotinate nucleotide adenylyltransferase (EC 2.7.7.18), encoded by 1.
- ATP + Deamino NAD + Ammonium → AMP + H + NAD+ + Diphosphate in the cytosol. NAD synthase nh4 (EC 6.3.1.5), encoded by 302.
- ATP + Deamino NAD + L Glutamine + H2O → AMP + L Glutamate + H + NAD+ + Diphosphate in the cytosol. NAD synthase glutamine hydrolyzing (EC 6.3.5.1), encoded by 289.
- 5 6 Dimethylbenzimidazole + Nicotinate D ribonucleotide → N1 5 Phospho alpha D ribosyl 5 6 dimethylbenzimidazole + H + Nicotinate in the cytosol. nicotinate nucleotide dimethylbenzimidazole phosphoribosyltransferase (EC 2.4.2.21), encoded by 166.
- L Aspartate + Ubiquinone 8 → H + Iminoaspartate + Ubiquinol 8 in the cytosol. L aspartate oxidase, encoded by 420.
- L Aspartate + Menaquinone 8 → H + Iminoaspartate + Menaquinol 8 in the cytosol. L aspartate oxidase, encoded by 420.
- L Aspartate + Fumarate → H + Iminoaspartate + Succinate in the cytosol. L aspartate oxidase (EC 1.5.99), encoded by 420.
- L Aspartate + O2 → H + Hydrogen peroxide + Iminoaspartate in the cytosol. L aspartate oxidase (EC 1.4.3.16), encoded by 420.
- Dethiobiotin + 2 Sulfur S → Biotin + H + Hydrogen sulfide in the cytosol. Biotin synthase (EC 2.8.1.6), encoded by 306.
- ATP + Biotin + H → Biotinyl 5 AMP + Diphosphate in the cytosol. biotin acetyl CoA carboxylase ligase (EC 6.3.4.15), encoded by 235.
- ATP + Cobinamide + H2O ⇌ Adenosyl cobinamide + Phosphate + Diphosphate in the cytosol. Cobinamide adenyltransferase (EC 2.5.1.17), encoded by 429 or 326 or 301.
- Adenosyl cobinamide + ATP → Adenosyl cobinamide phosphate + ADP + H in the cytosol. Adenosyl cobinamide kinase, encoded by 169.
- Adenosyl cobinamide phosphate + GTP + H → Adenosine GDP cobinamide + Diphosphate in the cytosol. Adenosyl cobainamide GTP transferase (EC 2.7.7.62), encoded by 169.
- Adenosine GDP cobinamide + N1 alpha D ribosyl 5 6 dimethylbenzimidazole → Cobamide coenzyme + GMP + H in the cytosol. cobalamin 5 phosphate synthase, encoded by 167.
- Adenosine GDP cobinamide + N1 alpha D ribosyl 5 6 dimethylbenzimidazole ⇌ Adenosylcobalamin + GMP + H in the cytosol. cobalamin 5 phosphate synthase, encoded by 167.
- ATP + Cob I alamin + H ⇌ Adenosylcobalamin + Inorganic triphosphate in the cytosol. cob I alamin adenosyltransferase (EC 2.5.1.17), encoded by 429 or 326 or 301.
- S Adenosyl L methionine + cobalt precorrin 3 + H → S Adenosyl L homocysteine + cobalt precorrin 4 in the cytosol. precorrin 3B C17 methyltransferase (EC 2.1.1.131), encoded by 260.
- 2 S Adenosyl L methionine + Cobalt dihydro precorrin 6 → 2 S Adenosyl L homocysteine + CO2 + Cobalt precorrin 8 + H in the cytosol. precorrin 6Y C5 15 methyltransferase decarboxylating (EC 2.1.1.132), encoded by 416.
- 2 S Adenosyl L methionine + Coproporphyrinogen III + 4 ferredoxin oxidized 24Fe 4S + 2 Nicotinamide adenine dinucleotide phosphate reduced → 2 CO2 + 2 5 Deoxyadenosine + 4 ferredoxin reduced 24Fe 4S + 2 H + 2 L Methionine + 2 NADP+ + Protoporphyrinogen IX in the cytosol. Oxygen Independent coproporphyrinogen III oxidase, encoded by 236.
- ATP + Cob I yrinate a c diamide + H → Adenosyl cobyrinate diamide + Inorganic triphosphate in the cytosol. cob I yrinic acid a c diamide adenosyltransferase (EC 2.5.1.17), encoded by 429 or 326 or 301.
- Adenosyl cobyrinate diamide + 4 ATP + 4 L Glutamine + 4 H2O → adenosyl cobyric acid + 4 ADP + 4 L Glutamate + 4 H + 4 Phosphate in the cytosol. adenosylcobyric acid synthase, encoded by 260.
- 1 Aminopropan 2 ol + adenosyl cobyric acid → Adenosyl cobinamide + H2O in the cytosol. adenosylcobinamide phosphate synthase, encoded by 164 or (430 or 300).
- D 1 Aminopropan 2 ol O phosphate + adenosyl cobyric acid + ATP → Adenosyl cobinamide phosphate + ADP + H + Phosphate in the cytosol. adenosylcobinamide phosphate synthase (EC 6.3.1.10), encoded by (430 or 300) or 164.
- 4 ATP + 2 Cobyrinate + 4 L Glutamine + 2 H2O → 4 ADP + 2 Cob II yrinate a c diamide + 4 L Glutamate + 2 H + 2 Diphosphate in the cytosol. Cob II yrinate a c diamide synthase glutamine hydrolysing, encoded by 29.
- D Ribulose 5 phosphate → 3 4 dihydroxy 2 butanone 4 phosphate + Formate + H in the cytosol. 3 4 Dihydroxy 2 butanone 4 phosphate (EC 4.1.99.12), encoded by 308.
- 4 1 D Ribitylamino 5 aminouracil + 3 4 dihydroxy 2 butanone 4 phosphate → 6 7 Dimethyl 8 1 D ribityl lumazine + 2 H2O + Phosphate in the cytosol. riboflavin synthase (EC 2.5.1.9), encoded by 307 and 309.
- 2 6 7 Dimethyl 8 1 D ribityl lumazine → 4 1 D Ribitylamino 5 aminouracil + Riboflavin in the cytosol. riboflavin synthase (EC 2.5.1.9), encoded by 307 and 309.
- Riboflavin → 5 6 Dimethylbenzimidazole in the cytosol. nicotinate nucleotide dimethylbenzimidazole phosphoribosyltransferase, encoded by 166.
- ATP + Riboflavin → ADP + flavin mononucleotide + H in the cytosol. riboflavin kinase (EC 2.7.1.26), encoded by 148.
- ATP + flavin mononucleotide + H → FAD + Diphosphate in the cytosol. FMN adenylyltransferase (EC 2.7.7.2), encoded by 148.
- 1 4 Dihydroxy 2 naphthoate + NAD+ + all trans Octaprenyl diphosphate → 2 Demethylmenaquinone 8 + CO2 + Nicotinamide adenine dinucleotide reduced + Diphosphate in the cytosol. 1 4 dihydroxy 2 naphthoate octaprenyltransferase, encoded by 73.
- 2 Octaprenyl 3 methyl 5 hydroxy 6 methoxy 1 4 benzoquinol + S Adenosyl L methionine → S Adenosyl L homocysteine + H + Ubiquinol 8 in the cytosol. 3 Dimethylubiquinonol 3 methyltransferase (EC 2.1.1.64), encoded by 371.
- GTP + H2O → 2 Amino 4 hydroxy 6 erythro 1 2 3 trihydroxypropyl dihydropteridine triphosphate + Formate + H in the cytosol. GTP cyclohydrolase I (EC 3.5.4.16), encoded by 319.
- 2 Amino 4 hydroxy 6 erythro 1 2 3 trihydroxypropyl dihydropteridine triphosphate + H2O → Dihydroneopterin monophosphate + H + Diphosphate in the cytosol. Dihydroneopterin triphosphate pyrophosphatase (EC 3.6.1.67), encoded by 125 or 336 or 312.
- Dihydroneopterin monophosphate + H2O → 2 Amino 4 hydroxy 6 D erythro 1 2 3 trihydroxypropyl 7 8 dihydropteridine + Phosphate in the cytosol. Dihydroneopterin monophosphate dephosphorylase (EC 3.6.1, 3.6.1.-), encoded by 125 or 336 or 312.
- 2 Amino 4 hydroxy 6 D erythro 1 2 3 trihydroxypropyl 7 8 dihydropteridine → 2 Amino 4 hydroxy 6 hydroxymethyl 7 8 dihydropteridine + Glycolaldehyde in the cytosol. dihydroneopterin aldolase (EC 4.1.2.25), encoded by 402 or 401.
- 2 Amino 4 hydroxy 6 hydroxymethyl 7 8 dihydropteridine + ATP → 2 Amino 4 hydroxy 6 hydroxymethyl 7 8 dihydropteridine diphosphate + AMP + H in the cytosol. 2 amino 4 hydroxy 6 hydroxymethyldihydropteridine diphosphokinase (EC 2.7.6.3), encoded by 402.
- 2 Amino 4 hydroxy 6 erythro 1 2 3 trihydroxypropyl dihydropteridine triphosphate → 6 Pyruvoyl 5 6 7 8 tetrahydropterin + Inorganic triphosphate in the cytosol. 6 pyruvoyltetrahydropterin synthase (EC 4.2.3.12), encoded by 403.
- GTP + 3 H2O → 2 5 Diamino 6 hydroxy 4 5 phosphoribosylamino pyrimidine + Formate + 2 H + Diphosphate in the cytosol. GTP cyclohydrolase II (EC 3.5.4.25), encoded by 308.
- 2 5 Diamino 6 hydroxy 4 5 phosphoribosylamino pyrimidine + H + H2O → 5 Amino 6 5 phosphoribosylamino uracil + Ammonium in the cytosol. diaminohydroxyphosphoribosylaminopyrimidine deaminase (EC 3.5.4.26), encoded by 310.
- 5 Amino 6 5 phosphoribosylamino uracil + H + Nicotinamide adenine dinucleotide phosphate reduced → 5 Amino 6 5 phosphoribitylamino uracil + NADP+ in the cytosol. 5 amino 6 5 phosphoribosylamino uracil reductase (EC 1.1.1.193), encoded by 310.
- 5 Amino 6 5 phosphoribitylamino uracil + H2O → 4 1 D Ribitylamino 5 aminouracil + Phosphate in the cytosol. pyrimidine phosphatase (EC 3.1.3.-, 3.1.3.104), encoded by 361.
- GTP + H + D Mannose 1 phosphate → GDP D mannose + Diphosphate in the cytosol. mannose 1 phosphate guanylyltransferase (EC 2.7.7.13), encoded by 322 or 481.
- 3 Methyl 2 oxobutanoate + H2O + 5 10 Methylenetetrahydrofolate → 2 Dehydropantoate + 5 6 7 8 Tetrahydrofolate in the cytosol. 3 methyl 2 oxobutanoate hydroxymethyltransferase (EC 2.1.2.11), encoded by 211.
- 2 Dehydropantoate + H + Nicotinamide adenine dinucleotide phosphate reduced → NADP+ + R Pantoate in the cytosol. 2 dehydropantoate 2 reductase (EC 1.1.1.169), encoded by 221 or 102.
- 5 10 Methylenetetrahydrofolate + NADP+ ⇌ 5 10 Methenyltetrahydrofolate + Nicotinamide adenine dinucleotide phosphate reduced in the cytosol. methylenetetrahydrofolate dehydrogenase NADP (EC 1.5.1.5), encoded by 173 or 175.
- H2O + 5 10 Methenyltetrahydrofolate ⇌ 10 Formyltetrahydrofolate + H in the cytosol. methenyltetrahydrofolate cyclohydrolase (EC 3.5.4.9), encoded by 173 or 175.
- ATP + NAD+ → ADP + H + NADP+ in the cytosol. NAD kinase (EC 2.7.1.23), encoded by 101.
- ATP + H + NMN ⇌ NAD+ + Diphosphate in the cytosol. nicotinamide nucleotide adenylyltransferase (EC 2.7.7.1), encoded by 1.
- 2 Octaprenyl 6 hydroxyphenol + S Adenosyl L methionine → 2 Octaprenyl 6 methoxyphenol + S Adenosyl L homocysteine + H in the cytosol. R04988 (EC 2.1.1.222), encoded by 371.
- 2 Octaprenyl 6 methoxy 1 4 benzoquinol + S Adenosyl L methionine → 2 Octaprenyl3 methyl 6 methoxy 1 4 benzoquinol + S Adenosyl L homocysteine + H in the cytosol. 2 Octaprenyl 6 methoxy benzoquinol methylase (EC 2.1.1.201), encoded by 70 or 71 or 12 or 400.
- L Ornithine → Ammonium + L Proline in the cytosol. ornithine cyclodeaminase (EC 4.3.1.12), encoded by 414.
- ATP + CoA + Phenylacetate → AMP + Phenylacetyl CoA + Diphosphate in the cytosol. phenylacetate CoA ligase (EC 6.2.1.30), encoded by 262 or 285.
- H2O + Pantetheine → Cysteamine + R Pantothenate in the cytosol. Hydrolase Class RXN R02973 (EC 3.5.1.92), encoded by 127.

Genes: 169, 373, 164, 430, 300, 260, 201, 87, 333, 310, 210, 420, 235, 306, 429, 326, 301, 74, 167, 416, 236, 29, 308, 214, 7, 73, 402, 401, 353, 371, 125, 336, 312, 345, 221, 102, 58, 195, 148, 319, 203, 322, 481, 57, 17, 16, 211, 173, 175, 101, 302, 289, 1, 166, 360, 70, 71, 12, 400, 414, 262, 285, 212, 418, 64, 361, 421, 127, 83, 84, 403, 43, 399, 307, 309, 417, 69, 60